Pathway: glycolysis
Organism: Streptococcus equi subsp. zooepidemicus (strain H70)

Class: Carbohydrate degradation

Sub-pathway: D-glyceraldehyde 3-phosphate and glycerone phosphate from D-glucose
Step 3 of 4: ATP-dependent 6-phosphofructokinase, gene pfkA (SZO_10830), UniProt C0MGJ9, EC 2.7.1.11
  beta-D-fructose 6-phosphate + ATP = beta-D-fructose 1,6-bisphosphate + ADP + H(+) [RHEA:16109]
  Cofactors: Mg(2+)
  Regulation: Allosterically activated by ADP and other diphosphonucleosides, and allosterically inhibited by phosphoenolpyruvate.
  Location: Cytoplasm
  Evidence for the pathway: by sequence model

Sub-pathway: pyruvate from D-glyceraldehyde 3-phosphate
Step 2 of 5: Phosphoglycerate kinase, gene pgk (SZO_16860), UniProt C0MF22, EC 2.7.2.3
  (2R)-3-phosphoglycerate + ATP = (2R)-3-phospho-glyceroyl phosphate + ADP [RHEA:14801]
  Location: Cytoplasm
  Evidence for the pathway: by sequence model
Step 3 of 5: 2,3-bisphosphoglycerate-dependent phosphoglycerate mutase, gene gpmA (SZO_13630), UniProt C0MCW5, EC 5.4.2.11
  (2R)-2-phosphoglycerate = (2R)-3-phosphoglycerate [RHEA:15901]
  Evidence for the pathway: by sequence model
Step 4 of 5: Enolase, gene eno (SZO_11840), UniProt C0MH89, EC 4.2.1.11
  (2R)-2-phosphoglycerate = phosphoenolpyruvate + H2O [RHEA:10164]
  Cofactors: Mg(2+)
  Location: Cytoplasm. Secreted. Cell surface
  Evidence for the pathway: by sequence model
